# Vascular endothelial cells
Organism: Homo sapiens
Source: UniProt tissue, tissue

Members (8):
ABCC10, ADAMTSL3, F2R, NOSTRIN, SLC22A6, SLC28A2, SLC29A4, TOR2A